Organism: Wolbachia sp. subsp. Drosophila simulans (strain wRi)

Sub-pathway: menaquinol from 1,4-dihydroxy-2-naphthoate
Step 2 of 2: Ubiquinone/menaquinone biosynthesis C-methyltransferase UbiE, gene ubiE (WRi_003960), UniProt C0R2Q3, EC 2.1.1.163, 2.1.1.201
  a 2-demethylmenaquinol + S-adenosyl-L-methionine = a menaquinol + S-adenosyl-L-homocysteine + H(+) [RHEA:42640]
  a 2-methoxy-6-(all-trans-polyprenyl)benzene-1,4-diol + S-adenosyl-L-methionine = a 5-methoxy-2-methyl-3-(all-trans-polyprenyl)benzene-1,4-diol + S-adenosyl-L-homocysteine + H(+) [RHEA:28286]
  Evidence for the pathway: by sequence model

Pathway: menaquinone biosynthesis (quinol/quinone metabolism) in Wolbachia sp. subsp. Drosophila simulans (strain wRi).
